Probucol
Mus musculus, Comparative Toxicogenomics Database, MeSH D011341

Probucol results in increased activity of protein:
- Gpx1 (PMID 19770487)

Probucol results in increased expression of mRNA:
- Hmox1 (PMID 23942037)

Interactions in context:
- Probucol inhibits the reaction [[Bucladesine co-treated with APOA1 protein] results in increased secretion of Cholesterol] (PMID 20083572)
- Probucol inhibits the reaction [STAR protein promotes the reaction [[Bucladesine co-treated with APOA1 protein] results in increased secretion of Cholesterol]] (PMID 20083572)
- APOE protein affects the susceptibility to Probucol (PMID 19394937)
- APOE protein results in decreased susceptibility to Probucol (PMID 10998462)
- Probucol promotes the reaction [APOE gene mutant form results in increased expression of C1QC mRNA] (PMID 19394937)
- Probucol promotes the reaction [APOE gene mutant form results in increased expression of CXCR4 mRNA] (PMID 19394937)
- Probucol promotes the reaction [APOE gene mutant form results in increased expression of DOCK2 mRNA] (PMID 19394937)
- Probucol promotes the reaction [APOE gene mutant form results in increased expression of FCER1G mRNA] (PMID 19394937)
- Probucol promotes the reaction [APOE gene mutant form results in increased expression of ITGB2 mRNA] (PMID 19394937)
- Probucol promotes the reaction [APOE gene mutant form results in increased expression of LILRB3 mRNA] (PMID 19394937)
- Probucol promotes the reaction [APOE gene mutant form results in increased expression of LY86 mRNA] (PMID 19394937)
- Probucol promotes the reaction [APOE gene mutant form results in increased expression of SELPLG mRNA] (PMID 19394937)
- Probucol inhibits the reaction [methylmercury II affects the localization of and results in decreased phosphorylation of CFL1 protein] (PMID 27241350)
- Probucol inhibits the reaction [methylmercury II results in increased expression of CTTN mRNA] (PMID 27241350)
- Probucol inhibits the reaction [methylmercuric chloride results in decreased activity of GPX1 protein] (PMID 19770487)
- Probucol promotes the reaction [methylmercury II results in decreased expression of GPX1 mRNA] (PMID 27241350)
- HMOX1 protein inhibits the reaction [Probucol inhibits the reaction [Lipopolysaccharides results in increased abundance of Dinoprostone]] (PMID 23942037)
- Probucol inhibits the reaction [IFNG protein results in increased abundance of Dinoprostone] (PMID 23942037)
- Probucol inhibits the reaction [methylmercury II results in increased expression of LIMK1 mRNA] (PMID 27241350)
- NFE2L2 protein inhibits the reaction [Probucol inhibits the reaction [Lipopolysaccharides results in increased abundance of Dinoprostone]] (PMID 23942037)
- Probucol inhibits the reaction [Fluorouracil results in decreased expression of PCNA protein] (PMID 19272435)
- Probucol inhibits the reaction [Fluorouracil results in decreased expression of PECAM1 mRNA] (PMID 19272435)
- Probucol inhibits the reaction [Fluorouracil results in decreased expression of PECAM1 protein] (PMID 19272435)

Effects on cell and tissue processes:
- Probucol inhibits the reaction [methylmercury II results in increased cell death], in Cerebellum, Neurons, Cells, Cultured (PMID 27241350)
- Probucol inhibits the reaction [methylmercury II results in increased cell death], in Cerebral Cortex, Neurons, Cells, Cultured (PMID 27241350)
- Probucol inhibits the reaction [Lipopolysaccharides results in increased prostaglandin production involved in inflammatory response], in Microglia, Cell Line (PMID 23942037)
- Probucol inhibits the reaction [[Lipopolysaccharides results in increased prostaglandin production involved in inflammatory response] which results in increased abundance of Dinoprostone], in Microglia, Cell Line (PMID 23942037)
- Probucol inhibits the reaction [methylmercury II results in increased protein oxidation], in Cerebellum, Neurons, Cells, Cultured (PMID 27241350)
- Probucol inhibits the reaction [methylmercury II results in increased protein oxidation], in Cerebral Cortex, Neurons, Cells, Cultured (PMID 27241350)
